Canonical Wnt signaling pathway
The autism-linked UBE3A T485A mutant E3 ubiquitin ligase activates the Wnt/β-catenin pathway by inhibiting the proteasome. Jason J. Yi, et al. J Biol Chem. 2017 Jul 28;292(30):12503-12515. PMC5535025, F1

The canonical Wnt signaling pathway. Drugs used in epistasis experiments are indicated (red). C59 is a porcupine inhibitor that suppresses Wnt secretion, XAV939 is a tankyrase inhibitor that stabilizes the destruction complex, LiCl and CT99021 are inhibitors of GSK3β, valproic acid (VPA) is an activator of β-catenin-dependent transcription, and iCRT14 inhibits β-catenin-dependent transcription. TCF/LEF, T cell factor/lymphoid enhancer factor; LRP, low-density lipoprotein receptor-related protein.

Text mining of the figure suggests these Homo sapiens genes: FZD2, WNT5A, WNT10A, WNT5B, WNT1, WNT3, WNT9A, FZD5, WNT16, WNT2, WNT6, WNT7A, FZD3, WNT4, CTNNB1, FZD10, GSK3B, FZD1, WNT2B, FZD4, WNT9B, WNT11, FZD7, WNT8A, FZD6, WNT10B, FZD9, WNT7B, WNT8B, FZD8, WNT3A
